A drug

[Properties]
Type: Peptide Monoclonal antibody
Sequence: (Heavy chain) EVQLQESGGG LMQPGGSMKL SCVASGFTFS NYWMNWVRQS PEKGLEWVAE IRLKSNNYAT HYAESVKGRF TISRDDSKRS VYLQMNTLRA EDTGIYYCTR GNGNYRAMDY WGQGTSVTVS SASTKGPSVF PLAPSSKSTS GGTAALGCLV KDYFPEPVTV SWNSGALTSG VHTFPAVLQS SGLYSLSSVV TVPSSSLGTQ TYICNVNHKP SNTKVDKRVE PKSCDKTHTC PPCPAPELLG GPSVFLFPPK PKDTLMISRT PEVTCVVVDV SHEDPEVKFN WYVDGVEVHN AKTKPREEQY NSTYRVVSVL TVLHQDWLNG KEYKCKVSNK ALPAPIEKTI SKAKGQPREP QVYTLPPSRD ELTKNQVSLT CLVKGFYPSD IAVEWESNGQ PENNYKTTPP VLDSDGSFFL YSKLTVDKSR WQQGNVFSCS VMHEALHNHY TQKSLSLSPG K (Light chain) DIQMTQSPAS LSVSVGETVS ITCRASENIY SSLAWYQQKQ GKSPQLLVYS ATILADGVPS RFSGSGSGTQ YSLKINSLQS EDFGTYYCQH FWGTPYTFGG GTKLEIKRTV AAPSVFIFPP SDEQLKSGTA SVVCLLNNFY PREAKVQWKV DNALQSGNSQ ESVTEQDSKD STYSLSSTLT LSKADYEKHK VYACEVTHQG LSSPVTKSFN RGEC (Disulfide bridge: H22-H98, H148-H204, H224-L214, H230-H'230, H233-H'233, H265-H325, H371-H429, H'22-H'98, H'148-H'204, H'224-L'214, H'265-H'325, H'371-H'429, L23-L88, L134-L194, L'23-L'88, L'134-L'194)

[Efficacy]
Antiviral, Immunostimulant

[Targets]
Ebolavirus envelope glycoprotein

[Pathways of the targets]
Viral genome structure (ko03230)

This drug is Porgaviximab (USAN/INN).
KEGG drug D10974

[Classification]
Antimicrobials > Antivirals > Entry, fusion or uncoating inhibitor > Ebolavirus glycoprotein

[Cross-references]
CAS: 1792982-55-8
PubChem: 350078332
